Glucosamine (cpd01247) in ModelSEED biochemistry

formula C6H14NO5, charge 1, mass 180.0

Synonyms: 2-Amino-2-deoxy-glucose

Formed in:
- H+ [outside] + Glucosamine [outside] <=> H+ [inside] + Glucosamine [inside] (rxn13128)